D-isoleucine + O2 + H2O = (R)-3-methyl-2-oxopentanoate + H2O2 + NH4(+)
Rhea reaction RHEA:78235

Left side:
- D-isoleucine [D-isoleucine zwitterion]: CHEBI:193151; formula C6H13NO2, charge 0; SMILES CC[C@@H](C)[C@@H]([NH3+])C(=O)[O-]
- O2 [dioxygen]: CHEBI:15379; formula O2, charge 0; SMILES O=O
- H2O [water]: CHEBI:15377; formula H2O, charge 0; SMILES O
Right side:
- (R)-3-methyl-2-oxopentanoate [(R)-3-methyl-2-oxovalerate]: CHEBI:228255; formula C6H9O3, charge -1; SMILES CC[C@@H](C)C(=O)C(=O)[O-]
- H2O2 [hydrogen peroxide]: CHEBI:16240; formula H2O2, charge 0; SMILES OO
- NH4(+) [ammonium]: CHEBI:28938; formula H4N, charge 1; SMILES [NH4+]
Reaction SMILES (left to right): CC[C@@H](C)[C@@H]([NH3+])C(=O)[O-].O=O.[H]O[H]>>CC[C@@H](C)C(=O)C(=O)[O-].[H]OO[H].[H][N+]([H])([H])[H]
Status: approved, chemically balanced.
Gene Ontology function: GO:0003884 D-amino-acid oxidase activity
Specific form of: a D-alpha-amino acid + O2 + H2O = a 2-oxocarboxylate + H2O2 + NH4(+) (RHEA:21816)

Enzymes curated in Swiss-Prot (4 proteins, 4 organisms):
- Dugesia ryukyuensis (Freshwater planarian flatworm): daao, D-amino acid oxidase (T2HG31; physiological direction left-to-right; experimental; PMID:24434168)
- Rasamsonia emersonii (Thermophilic fungus) (Talaromyces emersonii): DAO1, D-amino-acid oxidase (A0A499UB99; physiological direction left-to-right; experimental; PMID:31420577)
- Rubrobacter xylanophilus (strain DSM 9941 / JCM 11954 / NBRC 16129 / PRD-1): dao, D-amino-acid oxidase (Q1AYM8; physiological direction left-to-right; experimental; PMID:25217016)
- Streptomyces coelicolor (strain ATCC BAA-471 / A3(2) / M145): dao, D-amino-acid oxidase (Q9X7P6; physiological direction left-to-right; curator inference)

Literature: PMID:31420577
